leucyl aminopeptidase (EC 3.4.11.1): catalytic mechanism

Bovine lens leucine aminopeptidase (blLAP) is a widespread bizinc exopeptidase, whose function is to remove the N-terminal residue in a peptide chain. It plays a key role in the degradation and modification of proteins in the metabolism of mammals and has even been implicated in human HIV pathophysiology. blLAP has a hexameric structure, in which each monomer functions independently of the others. The active site (one per monomer) is sitting on the edge of two water channels: a large one for the substrate located below the two metal ions and a much smaller one located above Zn1.
Reference protein: Cytosol aminopeptidase, LAP3 (P00727) of Bos taurus (Bovine)
Reaction: Leu-Gly (CHEBI:74534) + water (CHEBI:15377) => glycine zwitterion (CHEBI:57305) + L-leucine zwitterion (CHEBI:57427)

Catalytic residues:
- Lys294 (Lys262 in PDB 1lam chain A, CATH 3.40.630.10): electrostatic stabiliser
- Arg368 (Arg336 in PDB 1lam chain A, CATH 3.40.630.10): electrostatic stabiliser

Mechanism proposal 1 (rating 3 of 3): Bicarbonate ion acts as a general base to deprotonate a water molecule bound by the two active site zinc ions, creating a hydroxide nucleophile. Zinc1 (Zinc488) and a hydrogen bond from Lys262 polarises the carbonyl group of the substrate, to increase its electrophilicity. In concert with the bicarbonate ion deprotonating the water molecule, it nucleophilically attacks the polarised carbonyl group to form a tetrahedral gem-diolate intermediate. The negative charge is subsequently stabilised by the Lys262 and Zinc1. Collapse of the tetrahedral intermediate leads to protonation of the amine leaving group by the bicarbonate ion, which shuttles the proton from water to it. Arg336 provides a positively charged pocket for the bicarbonate ion.
Step 1. 
References: Two-Metal Ion Mechanism of Bovine Lens Leucine Aminopeptidase: Active Site Solvent Structure and Binding Mode of L-Leucinal, a gem-Diolate Transition State Analog, by X-ray Crystallography (PMID:7578088); A bicarbonate ion as a general base in the mechanism of peptide hydrolysis by dizinc leucine aminopeptidase (PMID:10500145)
